MNXR94754: 2-Acyl-sn-glycero-3-phosphoethanolamine (n-C16:1) transporter via facilitated diffusion (periplasm)

Reaction: 2-Acyl-sn-glycero-3-phosphoethanolamine (n-C16:1) [side 1] = 2-Acyl-sn-glycero-3-phosphoethanolamine (n-C16:1) [side 2]
Mass and charge balanced. Transport between compartments.
Compounds:
- 2-Acyl-sn-glycero-3-phosphoethanolamine (n-C16:1) (MNXM3448; biggM:2agpe161)

The same reaction in each source database:
- BiGG 2AGPE161tipp (2-Acyl-sn-glycero-3-phosphoethanolamine (n-C16:1) transporter via facilitated diffusion (periplasm)): 2-Acyl-sn-glycero-3-phosphoethanolamine (n-C16:1) [cytosol] = 2-Acyl-sn-glycero-3-phosphoethanolamine (n-C16:1) [periplasm]
